Regulon: MetR regulon
Organism: Pseudoalteromonas tunicata D2
Source: RegPrecise 3
Regulator type: Transcription factor
Size: 3 genes in 3 operons
Method: comparative genomics reconstruction; positions are relative to the first gene's start codon
Biological process: Methionine biosynthesis
Effector: Homocysteine
Regulator family: LysR
Regulator locus tag: PTD2_22482
Regulog: MetR - Alteromonadales

Regulated operons:
Operon metF-II
  Sites: AATGAAAAAAATTCAAC at -109 (score 4.9); GATGAAAAACTTTCACT at -89 (score 4.4)
  metF-II (PTD2_08889): 5,10-methylenetetrahydrofolate reductase, non-orthologous isozyme (EC 1.5.1.20)
Operon metR
  Sites: TATGAATTTAATTAACA at -306 (score 4.3); CATGAGAATTATTAAAG at -17 (score 4.7)
  metR (PTD2_22482): Homocysteine-responsive transcriptional regulator of methionine metabolism, LysR family
Operon glyA
  Site: TGTGAAATTTTTTCAAT at -133 (score 5)
  glyA (PTD2_09219): Serine hydroxymethyltransferase (EC 2.1.2.1)
